GnRH pulse disruption leading to pituitary adenomas and carcinomas in the SD rat.
Adverse outcome pathway 169, AOP-Wiki. Short name: GnRH pulse disruption and pituitary tumors

Abstract:
This putative adverse outcome pathway (AOP) outlines potential key events leading to a tumor outcome in standard carcinogenicity models. This information is based largely on modes of action described previously in cited literature sources and is intended as a resource template for AOP development and data organization. Presentation in this Wiki does not indicate EPA acceptance of a particular pathway for a given reference agent, only that the information has been proposed in some manner. In addition, this putative AOP relates to the model species indicated and does not directly address issues of human relevance.

Events in order:
1. Key event: Decreased, GnRH pulsatility/release in hypothalamus [cellular level]
2. Key event: prolonged, estrus cycle [individual level]
3. Key event: Decreased, LH Surge from anterior pituitary [cellular level]
4. Key event: Increased, circulating estrogen levels [organ level]
5. Key event: interruption, Ovulation [individual level]
6. Key event: Increased, lactotroph hyperplasia and hypertrophy [cellular level]
7. Adverse outcome: Increased, adenomas (pituitary) [tissue level]

Causal links:
- Decreased, GnRH pulsatility/release in hypothalamus -> Decreased, LH Surge from anterior pituitary (adjacent, evidence high)
- prolonged, estrus cycle -> Increased, circulating estrogen levels (adjacent, evidence high)
- Decreased, LH Surge from anterior pituitary -> interruption, Ovulation (adjacent, evidence high)
- Increased, circulating estrogen levels -> Increased, lactotroph hyperplasia and hypertrophy (adjacent, evidence high)
- Decreased, LH Surge from anterior pituitary -> prolonged, estrus cycle (non-adjacent, evidence high)
- interruption, Ovulation -> Increased, circulating estrogen levels (non-adjacent, evidence high)
- Increased, lactotroph hyperplasia and hypertrophy -> Increased, adenomas (pituitary) (non-adjacent, evidence high)

Prototypical stressors: atrazine (CAS 1912-24-9)

Taxa (evidence): SD rat (high)
Sex: Female (high)

References:
1. O'Connor, J. C., Davis, L. G., Frame, S. R., and Cook, J. C. (2000). Detection of dopaminergic modulators in a tier I screening battery for identifying endocrine-active compounds (EACs). Reproductive toxicology 14(3), 193-205.